MNXR131917: glyceraldehyde-3-phosphate dehydrogenase (NADP(+))

Reaction: D-glyceraldehyde 3-phosphate (MNXM1372045) + NADP(+) (MNXM5) + hydrazine (MNXM728383) = 3-Phosphoglycerohydrazide (MNXM166255) + NADPH (MNXM738702)
Not balanced or not checked.
Compounds:
- D-glyceraldehyde 3-phosphate (MNXM1372045; chebi:59776), C3H5O6P, charge -2, SMILES O=C[C@H](O)COP(=O)([O-])[O-]
- NADP(+) (MNXM5; chebi:58349), C21H25N7O17P3, charge -3, SMILES NC(=O)C1=CC=C[N+]([C@@H]2O[C@H](COP(=O)([O-])OP(=O)([O-])OC[C@H]3O[C@@H](N4C=NC5=C4N=CN=C5N)[C@H](OP(=O)([O-])[O-])[C@@H]3O)[C@@H](O)[C@H]2O)=C1
- hydrazine (MNXM728383; chebi:15571), H4N2, charge 0, SMILES [H]N([H])N([H])[H]
- 3-Phosphoglycerohydrazide (MNXM166255; sabiorkM:28655)
- NADPH (MNXM738702; chebi:57783), C21H26N7O17P3, charge -4, SMILES NC(=O)C1=CN([C@@H]2O[C@H](COP(=O)([O-])OP(=O)([O-])OC[C@H]3O[C@@H](N4C=NC5=C4N=CN=C5N)[C@H](OP(=O)([O-])[O-])[C@@H]3O)[C@@H](O)[C@H]2O)C=CC1
EC numbers: 1.2.1.9 (glyceraldehyde-3-phosphate dehydrogenase (NADP(+)))

The same reaction in each source database:
- SABIO-RK 13289: D-Glyceraldehyde 3-phosphate + NADP+ + Hydrazine = H+ + NADPH + 3-Phosphoglycerohydrazide
